Cadmium
Folsomia candida, Comparative Toxicogenomics Database, MeSH D002104

Cadmium results in decreased expression of mRNA:
- ANNIX, ATG101, BAFB, BRAT, BRCA1, CAAP1, CAF1-55, CBG05518, CFAP20, CHRAC1, CKS85A, DCTN3, DHDDS, DHX35, DTYMK, EIF2B4, EXO1, EXOSC2, FCF1, GLCAT-I, GPKOW, INTS10, LDS, LSM2, LSM3, LSM6, MCM6, MED30, MITD1, MND, MND1, MRPL13, MRPL23, MSX1, NABP2, NMNAT1, PCSK1, PHAX, PHOSPHO2, PIK3C3, PKA-R2, POLR2D, POLR2L, PROSALPHA4, RAPGEF2, RECQ4, REG1, RTF1, SELENOW, SF3B3, SHPRH, SNR1, SRSF1A, STAI, SU(Z)12, TAF12, TAG-30, TANGO4, TBCB, THOC5, THRA, UBE2R2, VHA68-1 (PMID 23256528)

Cadmium results in increased expression of mRNA:
- ACAA2, ACE, BAI, BCO2, BCS-1, CBG13310, CBG14366, CBR2, CBR-HEX-1, CBR-TAG-30, CBSB, CHER, CISD2, COX5A, CPNE7, CREG1, DBH, DDX17, EEF1ALPHA1, EEF1D, ENDOG, EPHX4, EPI-1, FAXDC2, FLT1, GART, GBA3, GFZF, GLRA1, GLUCLALPHA, GPI-1, HIGD1A, HSP23, ITIH3B.1, LANA, MBF1, MF-CPA, MOXD1, MPEG1, MTARC2, NDUFA8, NEP2, NPC2, PEBP1, PNP, PPT1, PSAT1, RPS27A, SDHA, SDR16C5, SHMT2, SLC38A7, SOD1, SSK, TANGO9, TEP2, TMT1A, TTPAL, TXNRD1, VIG1, VTG1 (PMID 23256528)
